Organism: Bacillus subtilis 168
Source: SubtiWiki

Genes in order:
1. fabHA (BSU_11330): beta-ketoacyl-acyl carrier protein synthase III
2. fabF (BSU_11340): beta-ketoacyl-acyl carrier protein synthase II

Repressed by: fapR
Sigma factor: sigA, sigW

Operon: fabHA to fabF operon
